Organism: Homo sapiens

Complexes listed under this subunit:
[this subunit] x2 [PDB; PDB:8sr0, PDB:7um3, PDB:7tzh, PDB:7tzg, PDB:8so3]

Subunit: LAG3